# HSPA1A
Type: protein
Organism: Homo sapiens
Identifier: P0DMV8
Protein name: Heat shock 70 kDa protein 1A

Curated causal relations that act on it:
TOMM70 (Mitochondrial import receptor subunit TOM70) up-regulates the activity of HSPA1A by binding.
  Evidence (PMID 12526792; Chlorocebus aethiops): The Tom70 receptor is a membrane-localized cochaperone that integrates the Hsp70/Hsp90 chaperones with mitochondrial preprotein targeting and translocation. In mammals, preprotein in the cytosol is associated with both Hsp90 and Hsp70 in a multichaperone complex, and docking of Hsp90 and/or Hsp70 onto Tom70 is essential for preprotein targeting.

NEK6 (Serine/threonine-protein kinase Nek6) up-regulates the activity of HSPA1A by phosphorylation at Thr66 (VALNPQNtVFDAKRL).
  Evidence (PMID 30108182; in vitro; done): Mitotic phosphorylation of Hsp72 by the kinase NEK6 at Thr66 located in the NBD promotes the localization of Hsp72 to the mitotic spindle and is required for efficient spindle assembly and chromosome congression and segregation.

FOXA1 (Hepatocyte nuclear factor 3-alpha) increases the expression of HSPA1A by transcriptional regulation (indirect).
  Evidence (PMID 19486887; Homo sapiens): The results showed overexpression of Foxa1 promoted the expression of HSP72, while Foxa1 depletion, induced by antisense oligonucleotides, decreased the expression of HSP72 in MCF-7 cells under normal and heat stress condition.

HSPH1 (Heat shock protein 105 kDa) increases the expression of HSPA1A by transcriptional regulation (indirect).
  Evidence (PMID 19754877; Homo sapiens): Hsp105beta upregulates hsp70 gene expression through signal transducer and activator of transcription-3. Hsp105beta induces Hsp70 expression markedly through the STAT3 pathway in heat-shocked cells. This may represent the mechanism that connects the heat shock protein and STAT families for cell defense against deleterious stress.

STAT3 (Signal transducer and activator of transcription 3) increases the expression of HSPA1A by transcriptional regulation (indirect).
  Evidence (PMID 19754877; Homo sapiens): Hsp105beta upregulates hsp70 gene expression through signal transducer and activator of transcription-3. Hsp105beta induces Hsp70 expression markedly through the STAT3 pathway in heat-shocked cells. This may represent the mechanism that connects the heat shock protein and STAT families for cell defense against deleterious stress.

BAG5 (BAG family molecular chaperone regulator 5) down-regulates the activity of HSPA1A by binding.
  Evidence (PMID 15603737; Homo sapiens, brain): Here, we show that BAG5, a BAG domain-containing family member, interacts with both Hsp70 and parkin with deleterious functional consequences. Through these interactions, BAG5 inhibits Hsp70 chaperone activity and parkin E3 ubiquitin ligase activity; Thus, BAG5 interacts with Hsp70 in vitro and in vivo, and substitution of select residues within the BAG domains is sufficient to abolish this interaction.